Candidate Homo sapiens genes, from OCR of the figure and alias matching: NFKB1, NFKB2, REL, RELA, RELB, KEAP1

Caption: Proposed pathways targeted by DMF/MMF. (a) Michael addition of DMF/MMF and reactive cysteine residues in proteins. R1: protein or peptide; R2 and R3 = CH3: DMF; R2 = H and R3 = CH3: MMF; R2 and R3 = H: fumarate. (b) DMF and MMF target different pathways. MMF binds and activates the cell surface receptor HCA2. DMF and, to a lesser extent, MMF, enter the cell and activate NRF2 by the inhibition of KEAP1. DMF inhibits the NF-κB pathway by oxidation of specific cysteine residues in different NF-κB regulatory proteins. DMF can also inhibit inflammasome activation. Furthermore, DMF/MMF can react with GSH influencing the GSH/GSSG ratio, which in turn can affect the NRF2, NF-κB and inflammasome pathways.
Paper: Electrophiles against (Skin) Diseases: More Than Nrf2. Paulina Hennig, et al. Biomolecules. 2020 Feb;10(2):271. PMC7072181, Figure 4
Pathway figure: Proposed pathways targeted by DMF/MMF
